DDX24: innate immunity interactions
Curated in InnateDB. Organism: Homo sapiens.

- DDX24 physically interacts with IDO1 (physical interaction). two hybrid, PMID 16169070